Ortholog: trans-L-3-hydroxyproline dehydratase
KEGG ortholog K18384
Symbol: L3HYPDH
EC: 4.2.1.77

## Reactions catalysed
trans-3-Hydroxy-L-proline <=> 1-Pyrroline-2-carboxylate + H2O (R04374)

## Pathways
Arginine and proline metabolism (map00330)
Metabolic pathways (map01100)

## Functional classification
Enzymes > 4. Lyases > 4.2  Carbon-oxygen lyases > 4.2.1  Hydro-lyases > 4.2.1.77  trans-L-3-hydroxyproline dehydratase

## Genes in model organisms
Homo sapiens (human): L3HYPDH
Mus musculus (house mouse): L3hypdh
Rattus norvegicus (rat): L3hypdh
Danio rerio (zebrafish): l3hypdh

## Cross-references
GO: 0050346

## References
Visser WF et al. Identification of a human trans-3-hydroxy-L-proline dehydratase, the first characterized member of a novel family of proline racemase-like enzymes. J Biol Chem 287:21654-62 (2012) doi:10.1074/jbc.M112.363218
